# [Thr4,Gly7]OT
Type: peptide

Targets:
1. OT receptor [OXTR] (agonist, full agonist, selective; pKi 8.2-8.4; human; PMID 7475979, 8955347, 2827511, 23723434)
2. V1A receptor [AVPR1A] (agonist, full agonist; pKi 6.5-6.8; human; PMID 9884074, 9334232)